Organism: Oleidesulfovibrio alaskensis (strain ATCC BAA-1058 / DSM 17464 / G20) (Desulfovibrio alaskensis)

Sub-pathway: CMP-3-deoxy-D-manno-octulosonate from 3-deoxy-D-manno-octulosonate and CTP
Step 1 of 1: 3-deoxy-manno-octulosonate cytidylyltransferase, gene kdsB (Dde_3647), UniProt Q30V56, EC 2.7.7.38
  3-deoxy-alpha-D-manno-oct-2-ulosonate + CTP = CMP-3-deoxy-beta-D-manno-octulosonate + diphosphate [RHEA:23448]
  Location: Cytoplasm
  Evidence for the pathway: by sequence model

Pathway: CMP-3-deoxy-D-manno-octulosonate biosynthesis (nucleotide-sugar biosynthesis) in Oleidesulfovibrio alaskensis (strain ATCC BAA-1058 / DSM 17464 / G20) (Desulfovibrio alaskensis).
